Pathway: UMP biosynthesis via salvage pathway
Organism: Bacillus subtilis (strain 168)

Class: Pyrimidine metabolism

Sub-pathway: UMP from uracil
Step 1 of 1: Uracil phosphoribosyltransferase, gene upp (BSU36890), UniProt P39149, EC 2.4.2.9
  UMP + diphosphate = 5-phospho-alpha-D-ribose 1-diphosphate + uracil [RHEA:13017]
  Cofactors: Mg(2+)
  Regulation: Allosterically activated by GTP.
  Function: Catalyzes the conversion of uracil and 5-phospho-alpha-D-ribose 1-diphosphate (PRPP) to UMP and diphosphate.
  Evidence for the pathway: by sequence model

Sub-pathway: UMP from uridine
Step 1 of 1: Uridine kinase, gene udk (BSU27330), UniProt O32033, EC 2.7.1.48
  uridine + ATP = UMP + ADP + H(+) [RHEA:16825]
  cytidine + ATP = CMP + ADP + H(+) [RHEA:24674]
  Location: Cytoplasm
